Activation of the transcription factor CREB by the NMDA signal transduction pathway
Molecular aspects of glutamate dysregulation: implications for schizophrenia and its treatment. Christine Konradi, et al. Pharmacol Ther. ;97(2):153-179. PMC4203361, Fig. 4

Activation of the transcription factor CREB by the NMDA signal transduction pathway. Activation of NMDA receptors causes Ca2 + influx (A). Ca2 + interacts with kinases and phosphatases that act as messengers in signal transduction pathways. Kinases and phosphatases alter the phosphorylation patterns of TFs and, thus, influence their ability to stimulate the synthesis of mRNA. For example, CaM kinases, activated by Ca2 +, can translocate to the nucleus and phosphorylate the TF CREB (; ; ). Phosphorylated CREB stimulates the synthesis of many different mRNAs, which are translated into proteins. These proteins alter neuronal properties and contribute to memory formation and synaptic strength. For instance, the newly synthesized proteins are incorporated into synapses. An active synapse can increase in size, and may even split into two synapses (B). An inactive synapse can decrease in size and may be even disassembled (C). PSD, postsynaptic density.
